Organism: Oryza sativa subsp. japonica (Rice)

Member: Probable UDP-arabinose 4-epimerase 1, gene UEL-1 (Os07g0139400), UniProt Q8H930, EC 5.1.3.5
  UDP-beta-L-arabinopyranose = UDP-alpha-D-xylose [RHEA:11320]
  Cofactors: NAD(+)
  Location: Golgi apparatus, Golgi stack membrane; Single-pass type II membrane protein
Member: Probable UDP-arabinose 4-epimerase 2, gene UEL-2 (Os04g0618200), UniProt Q8H0B6, EC 5.1.3.5
  UDP-beta-L-arabinopyranose = UDP-alpha-D-xylose [RHEA:11320]
  Cofactors: NAD(+)
  Location: Golgi apparatus, Golgi stack membrane; Single-pass type II membrane protein
Member: Probable UDP-arabinose 4-epimerase 3, gene UEL-3 (Os08g0129700), UniProt Q8H0B2, EC 5.1.3.5
  UDP-beta-L-arabinopyranose = UDP-alpha-D-xylose [RHEA:11320]
  Cofactors: NAD(+)
  Location: Golgi apparatus, Golgi stack membrane; Single-pass type II membrane protein

Pathway: cell wall polysaccharide biosynthesis (cell wall biogenesis) in Oryza sativa subsp. japonica (Rice).
